Galactose metabolism in Streptococcus suis (strain 05ZYH33)

Class: Carbohydrate metabolism

Member: Galactokinase, gene galK (SSU05_0360), UniProt A4VT88, EC 2.7.1.6
  alpha-D-galactose + ATP = alpha-D-galactose 1-phosphate + ADP + H(+) [RHEA:13553]
  Location: Cytoplasm
  Function: Catalyzes the transfer of the gamma-phosphate of ATP to D-galactose to form alpha-D-galactose-1-phosphate (Gal-1-P).
  Evidence for the pathway: by sequence model
